Glutarates
Rattus norvegicus, Comparative Toxicogenomics Database, MeSH D005977

Interactions in context:
- Glutarates affects the reaction [SLC22A6 protein results in increased uptake of ochratoxin A] (PMID 15068970)
- Glutarates affects the reaction [SLC22A9 protein affects the transport of estrone sulfate] (PMID 18441515)
